EC 5.5.1.29: (+)-kolavenyl diphosphate synthase

Reaction catalysed:
- (2E,6E,10E)-geranylgeranyl diphosphate = (+)-kolavenyl diphosphate
Comments:
- Isolated from the bacterium Herpetosiphon aurantiacus.
Class: Isomerases (EC 5.-.-.-) > Intramolecular lyases (EC 5.5.-.-) > Intramolecular lyases (EC 5.5.1.-)
Rhea reactions: (2E,6E,10E)-geranylgeranyl diphosphate = (+)-kolavenyl diphosphate (RHEA:54676)
Cofactors recorded on its proteins: Mg(2+) (2)
Pathways recorded on its proteins:
- Secondary metabolite biosynthesis; terpenoid biosynthesis (1)

Swiss-Prot proteins (2 in 2 organisms):
- Herpetosiphon aurantiacus (strain ATCC 23779 / DSM 785 / 114-95): Haur_2145 (A9AWD5)
- Vitex agnus-castus (Chaste tree): TPS5 (A0A2K9RG07)
